MNXR206915: reaction in the MetaNetX namespace

Reaction: Sm (D18:1/22:1), Sphingomyelin (MNXM1560756) [side 1] + H(+) (MNXM1) [side 2] + ADP (MNXM40333) [side 2] + phosphate (MNXM9) [side 2] = Sm (D18:1/22:1), Sphingomyelin (MNXM1560756) [side 2] + ATP (MNXM3) [side 2] + H2O (WATER) [side 2]
Mass and charge balanced. Transport between compartments.
Compounds:
- Sm (D18:1/22:1), Sphingomyelin (MNXM1560756; vmhM:sphmyln181221_hs), C45H90N2O6P, charge 1, SMILES CCCCCCCCC=CCCCCCCCCCCCC(O)=NC(COP(=O)(O)OCC[N+](C)(C)C)C(O)C=CCCCCCCCCCCCCC
- H(+) (MNXM1; mnx:PROTON), H, charge 1, SMILES [H+]
- ADP (MNXM40333; chebi:456216), C10H12N5O10P2, charge -3, SMILES NC1=NC=NC2=C1N=CN2[C@@H]1O[C@H](COP(=O)([O-])OP(=O)([O-])[O-])[C@@H](O)[C@H]1O
- phosphate (MNXM9; chebi:43474), HO4P, charge -2, SMILES [H]OP(=O)([O-])[O-]
- ATP (MNXM3; chebi:30616), C10H12N5O13P3, charge -4, SMILES NC1=NC=NC2=C1N=CN2[C@@H]1O[C@H](COP(=O)([O-])OP(=O)([O-])OP(=O)([O-])[O-])[C@@H](O)[C@H]1O
- H2O (WATER; mnx:WATER), H2O, charge 0, SMILES [H]O[H]

The same reaction in each source database:
- VMH SPHMYLN181221_hs_ATPt: Water [cytosol] + ATP [cytosol] + Sm (D18:1/22:1), Sphingomyelin [cytosol] => h [cytosol] + ADP [cytosol] + hydrogenphosphate [cytosol] + Sm (D18:1/22:1), Sphingomyelin [extracellular]
